# D-Cysteate
KEGG compound C23173
Also called: D-Cysteic acid

[Properties]
  Formula: C3H7NO5S
  Exact mass: 169.0045
  Mol weight: 169.16

[Pathways]
  Cysteine and methionine metabolism (map00270)
  Metabolic pathways (map01100)

[Cross-references]
  CAS: 35554-98-4
  PubChem: 528799023
